Pathway figure: The “cross-talk” between purinergic receptors during the uridine triphosphate (UTP)-mediated control of Leishmania amazonensis infection
Paper: Purinergic Cooperation Between P2Y2 and P2X7 Receptors Promote Cutaneous Leishmaniasis Control: Involvement of Pannexin-1 and Leukotrienes. Maria Luiza Thorstenberg, et al. Front Immunol. 2018;9:1531. PMC6046465, Figure 8
Automatic matches of the figure's words to Homo sapiens gene names (unchecked): PANX1, LTB, CASP1

Caption: Model of the “cross-talk” between purinergic receptors during the uridine triphosphate (UTP)-mediated control of Leishmania amazonensis infection. We propose a model whereby UTP induces the control of L. amazonensis infection by a “cross-talk” between P2Y2 and P2X7 receptors, activated by eUTP and eATP. During L. amazonensis infection, P2Y2,4 and P2X7 are upregulated in macrophages (1), which allows eATP and eUTP to activate an important mechanism of infection control via P2 receptors. Initially, lower levels of eATP and eUTP [damage-associated molecular patterns (DAMPs)] activate the P2Y2 receptor (1) and stimulate its Gq coupled protein (G) (2), activating the phospholipase C—IP3 (PLC, phosphatidil-inositol 1–3 phosphate) pathway (3) that modulates calcium (Ca++) release from the endoplasmic reticulum (4). We suggest that eATP and eUTP potentiate ATP release via P2Y2 activation, triggering further phospholipase C and Ca++ mobilization, which recruits PANX-1 channels that releasing more DAMPs such as adenosine triphosphate (5), acting mainly via P2Y2 and P2X7 signaling (6, 7). The combined innate response of both P2 receptors triggers reactive oxygen species (ROS) and NO production (12), and activation of the enzyme 5-LO further culminates in LTB4 production (9, 10, 11) and IL-1β secretion, in an NLRP3 inflammasome-dependent manner (11). During chronic infection with L. amazonensis, the mediators mentioned above help to induce helper T lymphocytes such as Th1 and Th17 cells, which produce IFN-γ and IL-17 to further activate anti-leishmanial mechanism in phagocytes (such as NO and ROS production). Thus, P2Y and P2X activation cooperate in boosting immune responses against L. amazonensis. Black arrows indicate pathways supported by data in this paper; dotted black arrows represent potential pathways (based on data from other systems) and red arrows represent pathways supported by data from previous studies.
